Text mining of the figure suggests these Homo sapiens genes: ABCA1, LDLR, CD36

Caption: A) Compared to chow-fed control (fl/fl) mice, hepatic insulin signaling is reduced in chow-fed hepatocyte-specific Abca1 knockout (HSKO) mice due to reduced plasma membrane (PM) free cholesterol (FC) content from decreased (a) trafficking of lysosomal FC to the PM and (b) cholesterol biosynthesis (c). Blunted insulin signaling leads to decreased activation of the Akt-mTORC pathway (d) and decreased expression and processing of SREBP1c (e), resulting in reduced de novo lipogenesis (f). Regulation of gluconeogenesis is unchanged in HSKO vs. fl/fl liver (g), but fatty acid (FA) oxidation is increased (h), perhaps due to activation of glucagon signaling (i). Western-type diet (WTD)-fed HSKO vs. control mice have a similar phenotype with decreased PM FC (a), decreased insulin signaling (d), and reduced lipogenesis (f), resulting in diminished hepatosteatosis. However, unlike chow-fed mice, WTD-fed HSKO mouse liver had decreased FA uptake (j; dashed arrow) and similar FA oxidation (k) versus WTD-fed control mice. B) Proposed sequence leading to unique selective insulin resistance in HSKO mouse liver. Downward arrows = decreased signal pathway/molecule activation relative to fl/fl (control) mice; horizontal arrows denote no change. The HSKO mouse liver shows a defect in the Akt2 and mTORC1 response to insulin, with a concomitant reduction in de novo lipogenesis. FoxO1 and gluconeogenesis remain suppressed by insulin.
Paper: Hepatocyte ABCA1 deletion impairs liver insulin signaling and lipogenesis. Chia-Chi C. Key, et al. Cell Rep. ;19(10):2116-2129. PMC5512440, F7
Pathway figure: Hepatocyte ABCA1 deletion impairs liver insulin signaling and lipogenesis
